Pathway figure: RiNCED and RiPYL genes differentially expressed in database “R
Paper: Abscisic Acid Synthesis and Signaling during the Ripening of Raspberry (Rubus idaeus ‘Heritage’) Fruit. Fernanda Álvarez, et al. Plants (Basel). 2023 May;12(9). PMC10180958, F10

Caption: RiNCED and RiPYL genes differentially expressed in database “R. idaeus Heritage transcripts v1.0. NCED and PYL are included in the ABA biosynthesis and signaling pathways, respectively. Gene expression was calculated as FPKM derived from flower (F), green fruit (G), and pink fruit (P) RNA-Seq data [13,29]. ABA biosynthesis pathway modified from Han et al., (2004) [30]; ABA signaling pathway modified from Yoon et al., (2020) [31]
